Organism: Mus musculus

Receptors in cell-cell communication lists:
Slc2a1 (Solute carrier family 2, facilitated glucose transporter member 1): listed by MEBOCOST; metabolite transporter
Slc2a2 (Solute carrier family 2, facilitated glucose transporter member 2): listed by MEBOCOST; metabolite transporter
Slc2a4 (Solute carrier family 2, facilitated glucose transporter member 4): listed by MEBOCOST; metabolite transporter

Ligand: Glucosamine